MNXR143088: Vanadium(V) exchange

Reaction: vanadium(5+) [side 1] = vanadium(5+) [side 2]
Mass and charge balanced. Transport between compartments.
Compounds:
- vanadium(5+) (MNXM148557; chebi:33003), V, charge 5, SMILES [V+5]

The same reaction in each source database:
- BiGG EX_v5_e (Vanadium(V) exchange): Vanadium(V) [model boundary] = Vanadium(V) [extracellular]
